Organism: Homo sapiens
Source: GO Intercell, mainclass

Members (436):
ABCB4, ACTB, ACTC1, ACTG1, ACTN1, ACTN2, ACTN3, ACTN4, ACTR2, ACTR3, ADAM10, ADAM17, ADAM9, ADD1, ADGRB1, ADGRE5, AFAP1, AHNAK, AIF1L, AJUBA, AKAP12, ALCAM, ALKBH6, ALOX15B, AMBRA1, ANXA1, ANXA5, ANXA6, APBB1IP, ARF1, ARF6, ARHGAP22, ARHGAP24, ARHGAP26, ARHGAP31, ARHGEF2, ARHGEF7, ARL14EP, ARMC5, ARPC1B, ARPC2, ARPC3, ARPC5, ARPC5L, ASAP3, ATAT1, ATP6V0A2, ATP6V0C, AVIL, B2M
BCAR1, BCAR3, BLOC1S6, BSG, CALR, CAP1, CAPN1, CAPN2, CAPN5, CASK, CASS4, CAT, CAV1, CAV2, CAV3, CBL, CD151, CD44, CD46, CD59, CD81, CD9, CD99, CD99L2, CDC42, CDC42EP1, CDH13, CDH2, CFL1, CHP1, CIB2, CLASP1, CLASP2, CLTC, CNN1, CNN2, CNN3, COL17A1, CORO1B, CORO1C, CORO2B, CPNE3, CSPG4, CSRP1, CSRP2, CTNNA1, CTNNB1, CTTN, CYBA, CYFIP1
DAB2, DAG1, DCTN4, DDR2, DIXDC1, DLC1, DMD, DND1, DNM2, DOCK7, DPP4, DST, EFNB2, EFS, EGFR, EHD3, ENAH, ENG, EPB41L2, EPB41L5, EPHA2, EPPK1, ERBIN, EVL, EZR, FAM107A, FAP, FAT1, FBLIM1, FBLN7, FERMT1, FERMT2, FERMT3, FES, FGFR3, FHL1, FHL2, FHL3, FLII, FLNA, FLNB, FLNC, FLOT1, FLOT2, FLRT1, FLRT2, FLRT3, FLT1, FOCAD, FZD1
FZD2, G3BP1, GAK, GDI2, GFRAL, GIT1, GIT2, GJA1, GNA12, GNA13, GNB2, GRB7, GSN, HACD3, HCK, HMCN1, HMGA1, HNRNPK, HSP90B1, HSPA1A, HSPA1B, HSPA5, HSPA8, HSPA9, HSPB1, HSPG2, HYOU1, ICAM1, IGF2R, IL16, IL1RL1, ILK, IQGAP1, IRF2, ITGA1, ITGA11, ITGA2, ITGA2B, ITGA3, ITGA4, ITGA5, ITGA6, ITGA8, ITGAV, ITGB1, ITGB1BP1, ITGB2, ITGB3, ITGB4, ITGB5
ITGB6, ITGB7, ITGB8, ITGBL1, JAK1, JAK2, JUP, KIF23, KLF11, KRAS, L1CAM, LAMA3, LAMTOR3, LAP3, LASP1, LAYN, LCP1, LIMA1, LIMD1, LIMK1, LIMS1, LIMS2, LMLN, LMO7, LPP, LPXN, LRP1, MAP2K1, MAP2K2, MAP4K4, MAPK1, MAPK3, MAPRE1, MAPRE2, MARCKS, MCAM, MDC1, MISP, MME, MMP14, MPRIP, MPZL1, MRC2, MSN, MYH9, NCKAP1, NCSTN, NECTIN2, NEDD9, NEXN
NFASC, NHERF2, NHS, NME2, NOX4, NPHS1, NPM1, NRAP, NRP1, NUMB, P4HB, PABPC1, PACSIN2, PAK1, PAK2, PAK4, PALLD, PARVA, PARVB, PARVG, PCBP2, PDCD6IP, PDGFRB, PDIA3, PDLIM1, PDLIM7, PDPK1, PEAK1, PEAK3, PFN1, PGM5, PHLDB2, PI4KA, PIK3R2, PIP5K1A, PIP5K1C, PLAU, PLAUR, PLEC, PPFIA1, PPFIBP1, PPIA, PPIB, PPP1CB, PPP1CC, PPP1R12A, PRAG1, PRKAR2A, PROCR, PRUNE1
PTK2, PTK2B, PTK7, PTPN12, PTPRA, PTPRC, PVR, PXN, RAB10, RAB21, RAC1, RAC2, RALA, RDX, REXO2, RHOA, RHOB, RHOG, RHOU, RND3, RPL10A, RPL12, RPL13A, RPL18, RPL19, RPL22, RPL23, RPL27, RPL3, RPL30, RPL31, RPL37A, RPL38, RPL4, RPL5, RPL6, RPL7, RPL7A, RPL8, RPL9P8, RPLP0, RPLP1, RPLP2, RPS10, RPS11, RPS13, RPS14, RPS15, RPS16, RPS17
RPS18, RPS19, RPS2, RPS29, RPS3, RPS3A, RPS4X, RPS5, RPS7, RPS8, RPS9, RRAS, RRAS2, RSU1, S100A7, SCARB2, SCARF2, SDC4, SDCBP, SENP1, SH3KBP1, SHC1, SHROOM4, SLC4A2, SLC6A4, SLC9A1, SLC9A5, SMPX, SNAP23, SNTB1, SNTB2, SORBS1, SORBS2, SORBS3, SPRY4, SRC, SRCIN1, SRP68, SSH2, STARD8, STX16, SVIL, SYNE2, SYNPO2, TADA1, TEK, TES, TGFB1I1, TGM2, THSD1
THY1, TLE2, TLN1, TLN2, TM4SF20, TNC, TNFSF13B, TNS1, TNS2, TNS3, TNS4, TPM4, TRIM15, TRIOBP, TRIP6, TRPV4, TSPAN4, TSPAN9, TWF1, UBOX5, USP33, VASP, VCL, VIM, WASF1, XIRP1, XIRP2, YES1, YWHAB, YWHAE, YWHAG, YWHAQ, YWHAZ, ZFYVE21, ZNF185, ZYX

Category: cell-substrate junction